Anesthesia-related Carbon Monoxide Exposure: Toxicity and Potential Therapy
Anesthesia-related Carbon Monoxide Exposure: Toxicity and Potential Therapy. Richard J. Levy. Anesth Analg. ;123(3):670-681. PMC5021316, Figure 4

Various cellular pathways known to be affected by low dose CO are depicted. CO-mediated signaling includes stimulation of soluble guanylate cyclase (sGC) to produce cyclic guanosine 3′,5′-monophosphate (cGMP), modulation of p38 mitogen-activated protein kinase (MAPK), activation of calcium (Ca2+)-dependent potassium (K+) channels, induction of protein kinase B (Akt) phosphorylation via the phosphatidylinositol 3-kinase/Akt pathway, stimulation of mitochondrial biogenesis, induction of autophagy, and acceleration of inflammation resolution.

Candidate Homo sapiens genes, from OCR of the figure and alias matching: MAPK10, MAPK8, MAPK11, MAPK3, MAPK9, MAPK12, MAPK1, CA2, MAPK13, SGCB, AKT3, MAPK14, AKT2, AKT1
